CBL (Homo sapiens): relations recorded in NCI Pathway Interaction Database
The pairs below are inferred automatically from reactions and complexes. Any citations are for those, not for the pair itself.

CBL catalyses a step that follows the step catalysed by PIP5K1A [PMID 1374684, 1381348, 1708307, 2466336, 2833705, 7543144 and 149 more]; PIP5K1B [PMID 1374684, 1381348, 1708307, 2466336, 2833705, 7543144 and 152 more]; PIP5K1C [PMID 1374684, 1381348, 1708307, 2466336, 2833705, 7543144 and 152 more].